Reaction: a (3R,7Z)-3-hydroxytetradec-7-enoyl-[acp] + NADP(+) = a (7Z)-3-oxotetradec-7-enoyl-[acp] + H(+) + NADPH
Mass and charge balanced.
Compounds:
- a (3R,7Z)-3-hydroxytetradec-7-enoyl-[acp] (MNXM10017; metacycM:3-hydroxy-cis-D7-tetraecenoyl-ACPs), C28H49N3O10PS*2, charge -1, SMILES [*]N[C@@H](COP(=O)([O-])OCC(C)(C)[C@@H](O)C(=O)NCCC(=O)NCCSC(=O)C[C@H](O)CCC/C=C\CCCCCC)C([*])=O
- NADP(+) (MNXM5; chebi:58349), C21H25N7O17P3, charge -3, SMILES NC(=O)C1=CC=C[N+]([C@@H]2O[C@H](COP(=O)([O-])OP(=O)([O-])OC[C@H]3O[C@@H](N4C=NC5=C4N=CN=C5N)[C@H](OP(=O)([O-])[O-])[C@@H]3O)[C@@H](O)[C@H]2O)=C1
- a (7Z)-3-oxotetradec-7-enoyl-[acp] (MNXM10095; metacycM:3-oxo-cis-D7-tetradecenoyl-ACPs), C28H47N3O10PS*2, charge -1, SMILES [*]N[C@@H](COP(=O)([O-])OCC(C)(C)[C@@H](O)C(=O)NCCC(=O)NCCSC(=O)CC(=O)CCC/C=C\CCCCCC)C([*])=O
- H(+) (MNXM1; mnx:PROTON), H, charge 1, SMILES [H+]
- NADPH (MNXM738702; chebi:57783), C21H26N7O17P3, charge -4, SMILES NC(=O)C1=CN([C@@H]2O[C@H](COP(=O)([O-])OP(=O)([O-])OC[C@H]3O[C@@H](N4C=NC5=C4N=CN=C5N)[C@H](OP(=O)([O-])[O-])[C@@H]3O)[C@@H](O)[C@H]2O)C=CC1

The same reaction in each source database:
- MetaCyc: a (3R,7Z)-3-hydroxytetradec-7-enoyl-[acp] + NADP+ <= a (7Z)-3-oxotetradec-7-enoyl-[acp] + NADPH + H+
- ModelSEED: NADPH + 3-oxo-cis-D7-tetradecenoyl-ACPs = NADP + H+ + 3-hydroxy-cis-D7-tetraecenoyl-ACPs

Names: RXN-10655.c; RXN-10655.d; RXN-10655.m; RXN-10655.n; 3-oxoacyl-[acyl-carrier-protein] reductase
EC numbers: 1.1.1.100 (3-oxoacyl-[acyl-carrier-protein] reductase)
Source identifiers: MetaCyc RXN-10655, ModelSEED rxn21009, ModelSEED rxn38290, ModelSEED rxn38291, ModelSEED rxn38292
MetaNetX MNXR116437
